MNXR177698: RXN0-5387.c

Reaction: methyl-1,4-benzoquinol (MNXM19326) + NADP(+) (MNXM5) = 2-methyl-1,4-benzoquinone (MNXM19327) + NADPH (MNXM738702)
Not balanced or not checked.
Compounds:
- methyl-1,4-benzoquinol (MNXM19326; metacycM:CPD0-1157), C7H10O2, charge 0, SMILES CC1=CC(O)C=CC1O
- NADP(+) (MNXM5; chebi:58349), C21H25N7O17P3, charge -3, SMILES NC(=O)C1=CC=C[N+]([C@@H]2O[C@H](COP(=O)([O-])OP(=O)([O-])OC[C@H]3O[C@@H](N4C=NC5=C4N=CN=C5N)[C@H](OP(=O)([O-])[O-])[C@@H]3O)[C@@H](O)[C@H]2O)=C1
- 2-methyl-1,4-benzoquinone (MNXM19327; metacycM:CPD0-1156), C7H6O2, charge 0, SMILES CC1=CC(=O)C=CC1=O
- NADPH (MNXM738702; chebi:57783), C21H26N7O17P3, charge -4, SMILES NC(=O)C1=CN([C@@H]2O[C@H](COP(=O)([O-])OP(=O)([O-])OC[C@H]3O[C@@H](N4C=NC5=C4N=CN=C5N)[C@H](OP(=O)([O-])[O-])[C@@H]3O)[C@@H](O)[C@H]2O)C=CC1
EC numbers: 1.6.5.-

The same reaction in each source database:
- ModelSEED rxn26316 (RXN0-5387.c): NADPH + 3 H+ + methyl-1,4-benzoquinone = NADP + methyl-1,4-benzoquinol
